Defective ANO6 does not expose PS, PE on the platelet membrane

Organism: Homo sapiens
Source: Reactome R-HSA-9853846

This Reactome event describes the defective scramblase activity of loss-of-function variants of anoctamin-6 (ANO6, also known as TMEM16F) ANO6 variants such as R419*, ANO6 W407Lfs*5 are associated with Scott syndrome, a rare inherited bleeding disorder caused by diminished PS exposure on the platelet surface (Suzuki J et al., 2010; Castoldi E et al., 2011; Boisseau P et al., 2018; Bouchaib AE et al., 2023).
PMID: 27879994, 21107324, 21511967

Part of: Defects of Coagulation cascade

Steps:

Step 1: Defective ANO6 does not expose PS, PE on the platelet membrane
Failed reaction: it does not take place, and no products form. Normal inputs: APLs
Location: cytoplasmic side of plasma membrane
Defective catalyst: ANO6 variant:Ca2+ [plasma membrane], lacking its normal phospholipid scramblase activity
In healthy individuals, anoctamin-6 (ANO6, also known as TMEM16F) functions as a phospholipid scramblase in procoagulant platelets. ANO6 translocates negatively charged phosphatidylserine (PS) and phosphatidylethanolamine (PE) from the inner leaflet to the outer leaflet of the plasma membrane in a Ca2+-dependent manner (Suzuki J et al., 2010; reviewed by Kunzelmann K et al., 2014). Loss-of-function variants of ANO6 (TMEM16F) such as R419*, ANO6 W407Lfs*5 are associated with Scott syndrome, a rare inherited bleeding disorder caused by diminished PS exposure on the platelet surface (Suzuki J et al., 2010; Castoldi E et al., 2011; Boisseau P et al., 2018; Montague SJ et al., 2024). The defective scramblase activity and bleeding phenotype was also observed in Ano6-knockout mice, which serve as a model for Scott syndrome (Fujii T et al., 2015; Mattheij NJA et al., 2016).
Where:
  APLs = any of PE, PS
  PE = phosphatidylethanolamine zwitterion
  PS = 3-sn-phosphatidyl-L-serine
  ANO6 variant:Ca2+ = complex of 2 Ca2+, 2 ANO6 variant
  ANO6 variant = any of ANO6 R419*, ANO6 W407Lfs*5
  ANO6 W407Lfs*5: with Replacement of residues 407 to 411 by LGYC
PMID: 23748496, 27879994, 21107324, 26481309, 26417084, 38492852, 21511967

Participating genes (1): ANO6